EC 2.7.7.B16: DNA primase (BRENDA) (part 1 of 2)
Reaction: dNTP + n dNTP = dN(pdN)n + n diphosphate
Class: Transferases > Transferring phosphorus-containing groups > Nucleotidyltransferases
Synonyms: archaeal eukaryotic-type primase, bacterial type primase, DNA primase-polymerase, DnaG, DnaG primase, Mjpri, Pabp41, Pabp46, pIT3 replication protein, PolpTN2, PriL, PriS, PriSL, PriX, protein SSO0079, Sso core primase, SsoDnaG, SsoPriSL

Protein in Saccharolobus solfataricus: priL (Q9UWW1), priS (Q97Z83) (Q9UWW1: large subunit, Q97Z83: small subunit) [Prato 2008, Lao-Sirieix 2004, Wu 2006, Lao-Sirieix 2005, De Falco 2004]; priL (Q9UWW1), priS (Q97Z83) (Q9UWW1: small subunit, Q97Z83: large subunit) [Hu 2012]; studied in [Bauer 2013]; priL (Q9UWW1), priS (Q97Z83), SSO0502 (Q97ZS7) (subunits PriL, PriS, and PriX; genes priL, priS, and SSO0502) [Liu 2015]
Reaction and mechanism in Saccharolobus solfataricus: dNTP + n dNTP = dN(pdN)n + n diphosphate ((2)) [De Falco 2004]; NTP + n NTP = N(pN)n + n diphosphate ((1)) [De Falco 2004]
Natural substrates and products in Saccharolobus solfataricus: NTP + n NTP -> N(pN)n + n diphosphate [Prato 2008, Lao-Sirieix 2004, De Falco 2004, Hu 2012, Liu 2015]; NTP + n NTP -> N(pN)n + n diphosphate (the small subunit of the clamp loader replication factor C (RFC) of Sulfolobus solfataricus interacts with both the catalytic and non-catalytic subunits of the primase. The primase-clamp loader replication factor C interaction modulates the activities of both enzymes and therefore may be involved in the regulation of primer synthesis and the transfer of primers to DNA polymerase in archaea) [Wu 2006]; dNTP + n dNTP -> dN(pdN)n + n diphosphate [De Falco 2004, Hu 2012, Liu 2015]; interaction of Sulfolobus solfataricus DnaG primase (SsoDnaG) with the replicative minichromosome maintenance helicase (SsoMCM) on DNA. The site of interaction is mapped. The complex of SsoDnaG with SsoMCM stimulates the ATPase activity of SsoMCM but leaves the priming activity of SsoDnaG unchanged [Bauer 2013]
Substrates and products in Saccharolobus solfataricus: NTP + n NTP -> N(pN)n + n diphosphate (de novo synthesis of larger molecular size RNA products when incubated with M13 mp18 single-stranded DNA in the presence of a ribonucleotide mixture. The Rep245 domain is capable of utilizing both ribonucleotides and deoxyribonucleotides for de novo primer synthesis and it synthesizes DNA products up to several kb in length in a template-dependent manner. The Rep245 primase-polymerase domain harbors also a terminal nucleotidyl transferase activity, being able to elongate the 3'-end of synthetic oligonucleotides in a non-templated manner. The Rep245 domain contains the catalytic residues required for both primase and polymerase activities) [Prato 2008]; dNTP + n dNTP -> dN(pdN)n + n diphosphate (the oligonucleotides 20-mer oligo(dA), -(dC), -(dG) and -(dT) are used with varying efficiencies, with oligo(d)A being the poorest substrate and oligo(dC) the most preferred one. The enzyme is capable of utilising both ribonucleotides and deoxyribonucleotides for primer synthesis in the presence of natural, or synthetic, single-stranded DNA. It has a significantly higher affinity for ribonucleotides than for deoxyribonucleotides. In addition to the primase and polymerase activities, the enzyme possesses a template-independent 3'-terminal nucleotidyl transferase activity) [Lao-Sirieix 2004]; NTP + n NTP -> N(pN)n + n diphosphate (the oligonucleotides 20-mer oligo(dA), -(dC), -(dG) and -(dT) are used as template with varying efficiencies, with oligo(d)A being the poorest substrate and oligo(dC) the most preferred one. The enzyme is capable of utilising both ribonucleotides and deoxyribonucleotides for primer synthesis in the presence of natural, or synthetic, single-stranded DNA. It has a significantly higher affinity for ribonucleotides than for deoxyribonucleotides. Products with an apparent length of 14 nt and 7 nt are mainly synthesised. In addition to the primase and polymerase activities, the enzyme possesses a template-independent 3'-terminal nucleotidyl transferase activity) [Lao-Sirieix 2004]; dNTP + n dNTP -> dN(pdN)n + n diphosphate (utilizes poly-pyrimidine single-stranded DNA templates with low efficiency for de novo synthesis of RNA primers. Its synthetic function is specifically activated by thymine-containing synthetic bubble structures that mimic early replication intermediates. The enzyme is able to incorporate dATP on oligo(A)15/poly(dT) but with lower efficiency with respect to ATP. In addition, the Sso DNA primase is not able to elongate oligo(rA)15 when it is not annealed to poly(dT) or to initiate de novo synthesis on poly(dT) with dATP) [De Falco 2004]
Substrates and products in Saccharolobus solfataricus: the enzyme although shows 3'-terminal nucleotidyl-transferase activity [De Falco 2004]; NTP + n NTP -> N(pN)n + n diphosphate (utilizes poly-pyrimidine single-stranded DNA templates with low efficiency for de novo synthesis of RNA primers. Its synthetic function is specifically activated by thymine-containing synthetic bubble structures that mimic early replication intermediates. The enzyme is able to incorporate dATP on oligo(rA)15/poly(dT) but with lower efficiency with respect to rATP. In addition, the Sso DNA primase is not able to elongate oligo(rA)15 when it is not annealed to poly(dT) or to initiate de novo synthesis on poly(dT) with dATP) [De Falco 2004]; ATP + n ATP -> A(pA)n + n diphosphate (the enzyme synthesizes substantially more products on oligo(dC) with GTP as the substrate than on oligo(dT) with ATP as the substrate) [Hu 2012]; dNTP + n dNTP -> dN(pdN)n + n diphosphate (the enzyme is capable of template-dependent nucleotide polymerization across discontinuous dsDNA templates. The products are shorter than those obtained on ssDNA templates. It prefers NTP over dNTP in template-dependent nucleotide polymerization. The enzyme synthesizes substantially more products on oligo(dC) with GTP as the substrate than on oligo(dT) with ATP as the substrate) [Hu 2012]; GTP + n GTP -> G(pG)n + n diphosphate (the enzyme synthesizes substantially more products on oligo(dC) with GTP as the substrate than on oligo(dT) with ATP as the substrate) [Hu 2012]; NTP + n NTP -> N(pN)n + n diphosphate (the enzyme is capable of template-dependent nucleotide polymerization across discontinuous dsDNA templates. The products are shorter than those obtained on ssDNA templates. It prefers NTP over dNTP in template-dependent nucleotide polymerization. The enzyme synthesizes substantially more products on oligo(dC) with GTP as the substrate than on oligo(dT) with ATP as the substrate) [Hu 2012]; dGTP + n dGTP -> dG(pdG)n + n diphosphate (the catalytic efficiency of the primase heterodimer for dGMP incorporation is 3.6fold higher than that for GMP incorporation) [Liu 2015]; GTP + n GTP -> G(pG)n + n diphosphate (the catalytic efficiency of the primase heterodimer for dGMP incorporation is 3.6fold higher than that for GMP incorporation) [Liu 2015]; usage of M13mp18ssDNA as a template [Liu 2015]
Metals and ions in Saccharolobus solfataricus: Mg2+ (the enzyme is strictly dependent on divalent cations, activating metal preferably used by Rep245 for its DNA polymerase activity is Mg2+ at concentrations between 5 and 10 mM) [Prato 2008]; Mn2+ (the enzyme is strictly dependent on divalent cations, with Mn2+ as a cofactor, the DNA polymerase activity of Rep245 is optimal at 12.5 mM and decreases noticeably at increasing amounts of Mn2+) [Prato 2008]; Rep245 polymerase activity is strictly dependent on divalent cations (Mg2+ or Mn2+), Zn2+ cations do not support the DNA polymerization activity of Rep245 [Prato 2008]; Mn2+ (the enzyme requires manganese ions for catalytic activity) [Lao-Sirieix 2004]; Zn2+ (contain one zinc ion in the small subunits. Residues Cys116, Cys119, Cys128 and Asp131 coordinate the zinc atom) [Lao-Sirieix 2005]; Mn2+ (activates) [Liu 2015]
Activators (+) in Saccharolobus solfataricus: synthetic function is specifically activated by thymine-containing synthetic bubble structures that mimic early replication intermediates [De Falco 2004]; PriL but not PriX enhances primer extension by PriS [Liu 2015]
KM in Saccharolobus solfataricus: 0.025 mM for NTP (pH 8.0, 60°C, in presence of M13 ssDNA as template) [Lao-Sirieix 2004]; 0.028 mM for dNTP (pH 8.0, 60°C, in presence of M13 ssDNA as template) [Lao-Sirieix 2004]; 0.0032 mM for NTP (recombinant PriSLX, pH 6.5, 55°C) [Liu 2015]; 0.0141 mM for NTP (recombinant PriSX, pH 6.5, 55°C) [Liu 2015]
kcat in Saccharolobus solfataricus: 0.011 s-1 for NTP (recombinant PriSX, pH 6.5, 55°C) [Liu 2015]; 0.022 s-1 for NTP (recombinant PriSLX, pH 6.5, 55°C) [Liu 2015]
kcat/KM in Saccharolobus solfataricus: 0.0000013 mM-1 s-1 for NTP (recombinant PriSL, pH 6.5, 55°C) [Liu 2015]; 0.00078 mM-1 s-1 for NTP (recombinant PriSX, pH 6.5, 55°C) [Liu 2015]; 0.0068 mM-1 s-1 for NTP (recombinant PriSLX, pH 6.5, 55°C) [Liu 2015]
Function in Saccharolobus solfataricus: evolution (the majority of primases are classified into two major groups, that is, the bacterial DnaG-type primases and the more complex eukaryotic primases. Archaea encode both types of DNA primase, they encode a eukaryotic-type primase comprising a catalytic subunit (PriS) and a noncatalytic subunit (PriL). Identification of a primase noncatalytic subunit, termed PriX, from the hyperthermophilic archaeon Sulfolobus solfataricus. Phylogenomic analysis, overview) [Liu 2015]; the catalytic activity of PriS is modulated through concerted interactions with the two noncatalytic subunits in primer synthesis. The catalytic activity of PriS is modulated through concerted interactions with the two noncatalytic subunits in primer synthesis. PriX subunit residues 26-54 are in a flexible region. PriX residues 55-154 fold into a single domain containing 6 helices, which form a compact core stabilized by extensive hydrophobic interactions. The overall structure of the PriX protein is quite unique [Liu 2015]; physiological function (DNA primases play a critical role in the initiation of DNA replication by synthesizing RNA primers on both the leading and lagging strands since DNA polymerases are incapable of de novo DNA synthesis. Product synthesis by PriSL in the presence of PriX, the Sso0502 product, is over an order of magnitude (about 16fold) more efficient than that in its absence. PriX and PriL bind template DNA differently. Both PriSX and PriSLX differ from PriSL in primer synthesis, overview. PriL but not PriX enhances primer extension by PriS) [Liu 2015]
Variants in Saccharolobus solfataricus: D101A/D103A (the catalyric site mutant enzyme does not exhibit any detectable catalytic activity, even when higher concentrations of enzyme are utilised. The result demonstrate that the terminal transferase-like activity of PriSL is dependent on the catalytic activity of the primase. D101 and D103 are necessary for PriSL catalytic activity) [Lao-Sirieix 2004]; N175A/R176 (the affinity of DNA-binding site mutant for NTPs is approximately tenfold lower than that of the wild-type primase and that its enzymatic capability is diminished. Therefore, the mutation of N175 and R176 does not alter the DNA binding properties of the primase but modifies its affinity for free NTPs) [Lao-Sirieix 2004]; F164E(PriS) (mutantion in small subunitPriS shows considerably weakened subunit association) [Lao-Sirieix 2005]; F164G/I199K(PriS)_F142E/L163E(PriL) (double mutations of F164G/I199K in small subunit PriS and F142E/L163E in large subunit PriL abolishes the PriS-PriL interaction) [Lao-Sirieix 2005]; G165I(PriS) (mutantion in small subunitPriS shows partial destabilization of the complex) [Lao-Sirieix 2005]; mutant primase lacking the zinc-binding motifs has higher activity compared with the wild-type enzyme, as well as a bias toward shorter products of 30100 nucleotides [Lao-Sirieix 2005]; R84A/R85A(PriL) (mutation in large subunit shows a marked reduction in the size and amount of RNA product synthesized) [Lao-Sirieix 2005]; generation of a PriX deletion mutant that contains amino acid residues 26-154 for crystallization purposes [Liu 2015]
Subunits in Saccharolobus solfataricus: x * 29000, Rep245 domain containing the N-terminal domain of the pIT3 replication protein encompassing residues 31245, SDS-PAGE [Prato 2008]; heterodimer [Lao-Sirieix 2004, Wu 2006]; heterodimer (1 * 36000 + 1 * 38000, SDS-PAGE) [De Falco 2004]; heterotrimer (archaea encode a eukaryotic-type primase comprising a catalytic subunit, PriS, and a noncatalytic subunit, PriL and PriX. PriX is a diverged homologue of the C-terminal domain of PriL but lacks the iron-sulfur cluster. PriX, PriL and PriS form a stable heterotrimer (PriSLX). Both PriSX and PriSLX show far greater affinity for nucleotide substrates and are substantially more active in primer synthesis than the PriSL heterodimer. PriL, but not PriX, facilitates primer extension by PriS. The catalytic activity of PriS is modulated through concerted interactions with the two noncatalytic subunits in primer synthesis. PriX subunit residues 26-54 are in a flexible region. PriX residues 55-154 fold into a single domain containing 6 helices, which form a compact core stabilized by extensive hydrophobic interactions. The overall structure of the PriX protein is quite unique, sequence and three-dimensional structure comparisons, overview) [Liu 2015]
Molecular weight in Saccharolobus solfataricus: 29000 Da (x * 29000, Rep245 domain containing the N-terminal domain of the pIT3 replication protein encompassing residues 31245, SDS-PAGE) [Prato 2008]; 36000 Da (1 * 36000 + 1 * 38000, SDS-PAGE) [De Falco 2004]; 38000 Da (1 * 36000 + 1 * 38000, SDS-PAGE) [De Falco 2004]; 80000 Da (gel filtration) [De Falco 2004]
pH optimum in Saccharolobus solfataricus: 8 (maximal DNA template elongation at pH 8.0) [Prato 2008]; 8 (the optimal glycineNaOH buffer is at pH 9 (pH 8 at 60°C)) [Lao-Sirieix 2004]; 5.5 (assay at) [De Falco 2004]; 6.5 (assay at) [Liu 2015]
pH range in Saccharolobus solfataricus: 7-8.5 (pH 7.0: about 40% of maximal activity, pH 8.5: about 50% of maximal activity) [Prato 2008]
Temperature optimum in Saccharolobus solfataricus: 65 °C [Prato 2008]; 60 °C (assay at) [Lao-Sirieix 2004, De Falco 2004]; 55 °C [Liu 2015]
Temperature range in Saccharolobus solfataricus: 45-75 °C (45°C: about 40% of maximal activity, 75°C: about 40% of maximal activity) [Prato 2008]; 55-70 °C (polymerization reactions on C35 or C34ddC with rGTP. Both the size and the quantity of the products on C35 increase, while synthesis on C34ddC drastically decreases, when the reaction temperature is raised from 55°C to 70°C) [Hu 2012]
Thermal stability in Saccharolobus solfataricus: 80 °C (15 min, 40% loss of activity) [Prato 2008]
Crystal structure in Saccharolobus solfataricus: hanging drop vapor diffusion at 18°C, the structure provides the first three-dimensional description of the large subunit and its interaction with the small subunit [Lao-Sirieix 2005]; purified recombinant PriX deletion mutant 26-154, X-ray diffraction strutcure determination and analysis at 1.95 A resolution, crystallization of the full-length PriX is unsuccessful [Liu 2015]
Cloning in Saccharolobus solfataricus: purified following overexpression in Escherichia coli [Prato 2008]; expression in Escherichia coli [Lao-Sirieix 2004]; small and large subunit are co-expressed in Escherichia coli as hexa-Histidine tagged proteins [De Falco 2004]; genes priL, priS, and SSO0502, DNA and amino acid sequence determination and analysis of PriX, phylogenetic analysis and tree, recombinant expression of a deletion mutant PriX protein containing amino acid residues 26-154 [Liu 2015]
Purification in Saccharolobus solfataricus: purified following overexpression in Escherichia coli [Prato 2008]
Names used in Saccharolobus solfataricus: pIT3 replication protein (the Rep245 protein is the N-terminal domain of the pIT3 replication protein encompassing residues 31245) [Prato 2008]; PriSL [Lao-Sirieix 2004, Lao-Sirieix 2005]; Sso core primase [Lao-Sirieix 2005]; SsoPriSL [Hu 2012]; DnaG primase [Bauer 2013]; archaeal eukaryotic-type primase [Liu 2015]; PriL [Liu 2015]; PriS [Liu 2015]; PriX [Liu 2015]

Protein in Thermococcus kodakarensis: priS (Q5JJ72), priL (Q5JJ73) (Q5JJ72: small subunit and Q5JJ73: large subunit) [Chemnitz Galal 2012a, Chemnitz Galal 2012b]
Substrates and products in Thermococcus kodakarensis: ATP + ATP -> A(pA)n + n diphosphate (oligo(dT)30 supports extensive DNA and RNA synthesis. Oligo(dT)30 supports the synthesis of shorter RNA chains than those formed in the presence of oligo(dC)30 as well as the production of higher levels of RNA than DNA) [Chemnitz Galal 2012a]; dATP + dATP -> dA(pdA)n + n diphosphate (oligo(dT)30 supports extensive DNA and RNA synthesis) [Chemnitz Galal 2012a]; dGTP + n dGTP -> dG(pdG)n + n diphosphate (oligo(dC)30 supports extensive DNA and RNA synthesis. Of the four homo-oligodeoxynucleotides, 30 nt in length oligo(dC)30 is the most effective template supporting extensive DNA synthesis with dGTP. dGTP incorporation exceeds the level of oligo(dC)30 template added, and the lengths of DNA chains are 100 nt) [Chemnitz Galal 2012a]; dNTP + n dNTP -> dN(pdN)n + n diphosphate (the enzyme supports both DNA and RNA synthesis, whereas the p41 subunit alone marginally produces RNA and synthesizes DNA chains that are longer than those formed by the complex. The primase complex preferentially interacts with dNTP rather than ribonucleoside triphosphates and initiates RNA as well as DNA chains de novo. The archaeal primase complex, in contrast to the eukaryote homolog, can initiate DNA chain synthesis in the absence of ribonucleoside triphosphates. DNA primers formed by the archaeal complex can be elongated extensively by the Thermococcus kodakaraensis DNA polymerase (Pol) B, whereas DNA primers formed by the p41 catalytic subunit alone are not) [Chemnitz Galal 2012a]; GTP + n GTP -> G(pG)n + n diphosphate (oligo(dC)30 supports extensive DNA and RNA synthesis) [Chemnitz Galal 2012a]; NTP + n NTP -> N(pN)n + n diphosphate (the enzyme supports both DNA and RNA synthesis, whereas the p41 subunit alone marginally produces RNA and synthesizes DNA chains that are longer than those formed by the complex. The primase complex preferentially interacts with dNTP rather than ribonucleoside triphosphates and initiates RNA as well as DNA chains de novo. The archaeal primase complex, in contrast to the eukaryote homolog, can initiate DNA chain synthesis in the absence of ribonucleoside triphosphates. DNA primers formed by the archaeal complex can be elongated extensively by the Thermococcus kodakaraensis DNA polymerase (Pol) B, whereas DNA primers formed by the p41 catalytic subunit alone are not. When M13DNA is used as substrate all labeled rNTPs and dNTPs support RNA and DNA synthesis) [Chemnitz Galal 2012a]
Substrates and products in Thermococcus kodakarensis: dATP + glycerol -> dAMP-glycerol + diphosphate (the products are formed by the p41 catalytic subunit alone and the p41-p46 complex in the absence of a DNA template. They are not formed with preparations containing the catalytically inactive p41 subunit) [Chemnitz Galal 2012b]; dATP + Tris -> dAMP-Tris + diphosphate (the products are formed by the p41 catalytic subunit alone and the p41-p46 complex in the absence of a DNA template. They are not formed with preparations containing the catalytically inactive p41 subunit) [Chemnitz Galal 2012b]; dCTP + glycerol -> dAMP-glycerol + diphosphate (the products are formed by the p41 catalytic subunit alone and the p41-p46 complex in the absence of a DNA template. They are not formed with preparations containing the catalytically inactive p41 subunit) [Chemnitz Galal 2012b]; dCTP + Tris -> dAMP-Tris + diphosphate (the products are formed by the p41 catalytic subunit alone and the p41-p46 complex in the absence of a DNA template. They are not formed with preparations containing the catalytically inactive p41 subunit) [Chemnitz Galal 2012b]; dGTP + glycerol -> dGMP-glycerol + diphosphate (the products are formed by the p41 catalytic subunit alone and the p41-p46 complex in the absence of a DNA template. They are not formed with preparations containing the catalytically inactive p41 subunit) [Chemnitz Galal 2012b]; dGTP + Tris -> dGMP-Tris + diphosphate (the products are formed by the p41 catalytic subunit alone and the p41-p46 complex in the absence of a DNA template. They are not formed with preparations containing the catalytically inactive p41 subunit) [Chemnitz Galal 2012b]; dTTP + glycerol -> dTMP-glycerol + diphosphate (the products are formed by the p41 catalytic subunit alone and the p41-p46 complex in the absence of a DNA template. They are not formed with preparations containing the catalytically inactive p41 subunit) [Chemnitz Galal 2012b]; dTTP + Tris -> dTMP-Tris + diphosphate (the products are formed by the p41 catalytic subunit alone and the p41-p46 complex in the absence of a DNA template. They are not formed with preparations containing the catalytically inactive p41 subunit) [Chemnitz Galal 2012b]
Metals and ions in Thermococcus kodakarensis: Mn2+ (RNA synthesis with the Thermococcus kodakaraensis primase complex is stimulated about 2fold by the presence of Mn2+, whereas the size of RNA chains is marginally affected. DNA synthesis is slightly inhibited by Mn2+) [Chemnitz Galal 2012a]
Activators (+) in Thermococcus kodakarensis: ATP (in the presence of high levels of ATP (ATP:dATP molar ratio of 10:1), dAMP incorporation is stimulated 3-fold, although the size of dAMP-labeled products formed is reduced) [Chemnitz Galal 2012a]
Inhibitors (-) in Thermococcus kodakarensis: dATP (synthesis of the short RNA chains is inhibited at all levels of dATP added, and the size of oligo(rA) chains formed and the amount of ATP incorporated are reduced) [Chemnitz Galal 2012a]; dGTP (dGTP at a molar ratio of dGTP to dATP or rATP of 10:1 inhibits both DNA and RNA synthesis. Lower molar ratios of dGTP:rATP (0.1:1) inhibit ATP incorporation by 91%, whereas dATP incorporation is reduced by 8%) [Chemnitz Galal 2012a]; GTP (dGTP at a molar ratio of dGTP to dATP or rATP of 10:1 reduces dATP incorporation by 43% and ATP incorporation by 92%) [Chemnitz Galal 2012a]; Mn2+ (RNA synthesis with the Thermococcus kodakaraensis primase complex is stimulated about 2fold by the presence of Mn2+, whereas the size of RNA chains is marginally affected. DNA synthesis is slightly inhibited by Mn2+) [Chemnitz Galal 2012a]
KM in Thermococcus kodakarensis: 0.03 mM for dATP (pH 8.0, 60°C, in presence of oligo(dT)) [Chemnitz Galal 2012a]; 0.04 mM for dATP (pH 8.0, 60°C, in presence of ssM13 DNA) [Chemnitz Galal 2012a]; 0.05 mM for dGTP (pH 8.0, 60°C, in presence of oligo(dC)) [Chemnitz Galal 2012a]; 0.08 mM for ATP (pH 8.0, 60°C, in presence of ssM13 DNA) [Chemnitz Galal 2012a]; 0.09 mM for ATP (pH 8.0, 60°C, in presence of oligo(dT)) [Chemnitz Galal 2012a]; 0.25 mM for GTP (pH 8.0, 60°C, in presence of oligo(dC)) [Chemnitz Galal 2012a]
Subunits in Thermococcus kodakarensis: heterodimer [Chemnitz Galal 2012a]
pH optimum in Thermococcus kodakarensis: 8 (assay at) [Chemnitz Galal 2012a]
Temperature optimum in Thermococcus kodakarensis: 60 °C (assay at) [Chemnitz Galal 2012a]; 70 °C (assay at) [Chemnitz Galal 2012b]
Stability in Thermococcus kodakarensis: stable to repeated freezing and thawing [Chemnitz Galal 2012b]
Cloning in Thermococcus kodakarensis: expression in Escherichia coli [Chemnitz Galal 2012a]

Protein in Methanocaldococcus jannaschii: priS (Q58249) [Desogus 1999]
Substrates and products in Methanocaldococcus jannaschii: NTP + n NTP -> N(pN)n + n diphosphate (synthesise oligoribonucleotides on various pyrimidine single-stranded DNA templates poly(dT) and poly(dC). The enzyme is almost completely inactive on a poly(dA) synthetic template) [Desogus 1999]
Metals and ions in Methanocaldococcus jannaschii: K+ (activity requires divalent cations such Mg2+, Mn2+ or Zn2+, and is additionally stimulated by the monovalent cation K+) [Desogus 1999]; Mg2+ (activity requires divalent cations such Mg2+, Mn2+ or Zn2+, and is additionally stimulated by the monovalent cation K+) [Desogus 1999]; Mn2+ (activity requires divalent cations such Mg2+, Mn2+ or Zn2+, and is additionally stimulated by the monovalent cation K+) [Desogus 1999]; Zn2+ (activity requires divalent cations such Mg2+, Mn2+ or Zn2+, and is additionally stimulated by the monovalent cation K+) [Desogus 1999]
Subunits in Methanocaldococcus jannaschii: x * 41800, calculated from sequence [Desogus 1999]
Molecular weight in Methanocaldococcus jannaschii: 41800 Da (x * 41800, calculated from sequence) [Desogus 1999]
pH optimum in Methanocaldococcus jannaschii: 8 [Desogus 1999]
pH range in Methanocaldococcus jannaschii: 7.5-8.5 (pH 7.5: about 40% of maximal activity, pH 8.5: about 70% of maximal activity) [Desogus 1999]
Thermal stability in Methanocaldococcus jannaschii: 60 °C (1 h, enzyme is stable) [Desogus 1999]; 70 °C (10 min, 20% loss of activity) [Desogus 1999]; 80 °C (half-life: 15 min) [Desogus 1999]
Cloning in Methanocaldococcus jannaschii: overexpression in Escherichia coli [Desogus 1999]
Names used in Methanocaldococcus jannaschii: Mjpri [Desogus 1999]

Protein in Saccharolobus solfataricus P2: priL (Q9UWW1), priS (Q97Z83) (Q9UWW1: large subunit, Q97Z83: small subunit) [Prato 2008, Lao-Sirieix 2004, Wu 2006, Lao-Sirieix 2005, De Falco 2004]; priL (Q9UWW1), priS (Q97Z83) (Q9UWW1: small subunit, Q97Z83: large subunit) [Hu 2012]
Natural substrates and products in Saccharolobus solfataricus P2: NTP + n NTP -> N(pN)n + n diphosphate [Prato 2008, Lao-Sirieix 2004, De Falco 2004, Hu 2012]; NTP + n NTP -> N(pN)n + n diphosphate (the small subunit of the clamp loader replication factor C (RFC) of Sulfolobus solfataricus interacts with both the catalytic and non-catalytic subunits of the primase. The primase-clamp loader replication factor C interaction modulates the activities of both enzymes and therefore may be involved in the regulation of primer synthesis and the transfer of primers to DNA polymerase in archaea) [Wu 2006]; dNTP + n dNTP -> dN(pdN)n + n diphosphate [De Falco 2004, Hu 2012]
Substrates and products in Saccharolobus solfataricus P2: NTP + n NTP -> N(pN)n + n diphosphate (de novo synthesis of larger molecular size RNA products when incubated with M13 mp18 single-stranded DNA in the presence of a ribonucleotide mixture. The Rep245 domain is capable of utilizing both ribonucleotides and deoxyribonucleotides for de novo primer synthesis and it synthesizes DNA products up to several kb in length in a template-dependent manner. The Rep245 primase-polymerase domain harbors also a terminal nucleotidyl transferase activity, being able to elongate the 3'-end of synthetic oligonucleotides in a non-templated manner. The Rep245 domain contains the catalytic residues required for both primase and polymerase activities) [Prato 2008]; dNTP + n dNTP -> dN(pdN)n + n diphosphate (the oligonucleotides 20-mer oligo(dA), -(dC), -(dG) and -(dT) are used with varying efficiencies, with oligo(d)A being the poorest substrate and oligo(dC) the most preferred one. The enzyme is capable of utilising both ribonucleotides and deoxyribonucleotides for primer synthesis in the presence of natural, or synthetic, single-stranded DNA. It has a significantly higher affinity for ribonucleotides than for deoxyribonucleotides. In addition to the primase and polymerase activities, the enzyme possesses a template-independent 3'-terminal nucleotidyl transferase activity) [Lao-Sirieix 2004]; NTP + n NTP -> N(pN)n + n diphosphate (the oligonucleotides 20-mer oligo(dA), -(dC), -(dG) and -(dT) are used as template with varying efficiencies, with oligo(d)A being the poorest substrate and oligo(dC) the most preferred one. The enzyme is capable of utilising both ribonucleotides and deoxyribonucleotides for primer synthesis in the presence of natural, or synthetic, single-stranded DNA. It has a significantly higher affinity for ribonucleotides than for deoxyribonucleotides. Products with an apparent length of 14 nt and 7 nt are mainly synthesised. In addition to the primase and polymerase activities, the enzyme possesses a template-independent 3'-terminal nucleotidyl transferase activity) [Lao-Sirieix 2004]; dNTP + n dNTP -> dN(pdN)n + n diphosphate (utilizes poly-pyrimidine single-stranded DNA templates with low efficiency for de novo synthesis of RNA primers. Its synthetic function is specifically activated by thymine-containing synthetic bubble structures that mimic early replication intermediates. The enzyme is able to incorporate dATP on oligo(A)15/poly(dT) but with lower efficiency with respect to ATP. In addition, the Sso DNA primase is not able to elongate oligo(rA)15 when it is not annealed to poly(dT) or to initiate de novo synthesis on poly(dT) with dATP) [De Falco 2004]
Substrates and products in Saccharolobus solfataricus P2: the enzyme although shows 3'-terminal nucleotidyl-transferase activity [De Falco 2004]; NTP + n NTP -> N(pN)n + n diphosphate (utilizes poly-pyrimidine single-stranded DNA templates with low efficiency for de novo synthesis of RNA primers. Its synthetic function is specifically activated by thymine-containing synthetic bubble structures that mimic early replication intermediates. The enzyme is able to incorporate dATP on oligo(rA)15/poly(dT) but with lower efficiency with respect to rATP. In addition, the Sso DNA primase is not able to elongate oligo(rA)15 when it is not annealed to poly(dT) or to initiate de novo synthesis on poly(dT) with dATP) [De Falco 2004]; ATP + n ATP -> A(pA)n + n diphosphate (the enzyme synthesizes substantially more products on oligo(dC) with GTP as the substrate than on oligo(dT) with ATP as the substrate) [Hu 2012]; dNTP + n dNTP -> dN(pdN)n + n diphosphate (the enzyme is capable of template-dependent nucleotide polymerization across discontinuous dsDNA templates. The products are shorter than those obtained on ssDNA templates. It prefers NTP over dNTP in template-dependent nucleotide polymerization. The enzyme synthesizes substantially more products on oligo(dC) with GTP as the substrate than on oligo(dT) with ATP as the substrate) [Hu 2012]; NTP + n NTP -> N(pN)n + n diphosphate (the enzyme is capable of template-dependent nucleotide polymerization across discontinuous dsDNA templates. The products are shorter than those obtained on ssDNA templates. It prefers NTP over dNTP in template-dependent nucleotide polymerization. The enzyme synthesizes substantially more products on oligo(dC) with GTP as the substrate than on oligo(dT) with ATP as the substrate) [Hu 2012]

References:
[Prato 2008] Prato, S.; Vitale, R.M.; Contursi, P.; Lipps, G.; Saviano, M.; Rossi, M.; Bartolucci, S. Molecular modeling and functional characterization of the monomeric primase-polymerase domain from the Sulfolobus solfataricus plasmid pIT3 (2008), FEBS J., 275, 4389-4402.
[Chemnitz Galal 2012a] Chemnitz Galal, W.; Pan, M.; Kelman, Z.; Hurwitz, J. Characterization of DNA primase complex isolated from the archaeon, Thermococcus kodakaraensis (2012), J. Biol. Chem., 287, 16209-16219.
[Chemnitz Galal 2012b] Chemnitz Galal, W.; Pan, M.; Giulian, G.; Yuan, W.; Li, S.; Edwards, J.L.; Marino, J.P.; Kelman, Z.; Hurwitz, J. Formation of dAMP-glycerol and dAMP-Tris derivatives by Thermococcus kodakaraensis DNA primase (2012), J. Biol. Chem., 287, 16220-16229.
[Lao-Sirieix 2004] Lao-Sirieix, S.H.; Bell, S.D. The heterodimeric primase of the hyperthermophilic archaeon Sulfolobus solfataricus possesses DNA and RNA primase, polymerase and 3-terminal nucleotidyl transferase activities (2004), J. Mol. Biol., 344, 1251-1263.
[Wu 2006] Wu, K.; Lai, X.; Guo, X.; Hu, J.; Xiang, X.; Huang, L. Interplay between primase and replication factor C in the hyperthermophilic archaeon Sulfolobus solfataricus (2006), Mol. Microbiol., 63, 826-837.
[Lao-Sirieix 2005] Lao-Sirieix, S.H.; Nookala, R.K.; Roversi, P.; Bell, S.D.; Pellegrini, L. Structure of the heterodimeric core primase (2005), Nat. Struct. Mol. Biol., 12, 1137-1144.
[Desogus 1999] Desogus, G.; Onesti, S.; Brick, P.; Rossi, M.; Pisani, F.M. Identification and characterization of a DNA primase from the hyperthermophilic archaeon Methanococcus jannaschii (1999), Nucleic Acids Res., 27, 4444-4450.
[De Falco 2004] De Falco, M.; Fusco, A.; De Felice, M.; Rossi, M.; Pisani, F.M. The DNA primase of Sulfolobus solfataricus is activated by substrates containing a thymine-rich bubble and has a 3'-terminal nucleotidyl-transferase activity (2004), Nucleic Acids Res., 32, 5223-5230.
[Hu 2012] Hu, J.; Guo, L.; Wu, K.; Liu, B.; Lang, S.; Huang, L. Template-dependent polymerization across discontinuous templates by the heterodimeric primase from the hyperthermophilic archaeon Sulfolobus solfataricus (2012), Nucleic Acids Res., 40, 3470-3483.
[Bauer 2013] Bauer, R.J.; Graham, B.W.; Trakselis, M.A. Novel interaction of the bacterial-like DnaG primase with the MCM helicase in archaea (2013), J. Mol. Biol., 425, 1259-1273.
[Liu 2015] Liu, B.; Ouyang, S.; Makarova, K.S.; Xia, Q.; Zhu, Y.; Li, Z.; Guo, L.; Koonin, E.V.; Liu, Z.J.; Huang, L. A primase subunit essential for efficient primer synthesis by an archaeal eukaryotic-type primase (2015), Nat. Commun., 6, 7300.